1-(5-bromopentyl)-3-(1-naphthoyl)indole
Mus musculus, Comparative Toxicogenomics Database, MeSH C000605613

Effects on cell and tissue processes:
- 1-(5-bromopentyl)-3-(1-naphthoyl)indole results in decreased locomotion involved in locomotory behavior (PMID 31610187)
- 1-(5-bromopentyl)-3-(1-naphthoyl)indole inhibits the reaction [1-(5-chloropentyl)-3-(1-naphthoyl)indole results in decreased prepulse inhibition] (PMID 31610187)
- 1-(5-bromopentyl)-3-(1-naphthoyl)indole inhibits the reaction [1-(5-fluoropentyl)-3-(1-naphthoyl)indole results in decreased prepulse inhibition] (PMID 31610187)
- 1-(5-bromopentyl)-3-(1-naphthoyl)indole inhibits the reaction [1-pentyl-3-(1-naphthoyl)indole results in decreased prepulse inhibition] (PMID 31610187)
- 1-(5-bromopentyl)-3-(1-naphthoyl)indole results in decreased prepulse inhibition (PMID 31610187)
- 1-(5-bromopentyl)-3-(1-naphthoyl)indole affects sensory perception of sound (PMID 31610187)
- AM 251 inhibits the reaction [1-(5-bromopentyl)-3-(1-naphthoyl)indole affects sensory perception of sound] (PMID 31610187)
- 1-(5-bromopentyl)-3-(1-naphthoyl)indole affects sensory perception of touch, in Ear Auricle (PMID 31610187)
- AM 251 inhibits the reaction [1-(5-bromopentyl)-3-(1-naphthoyl)indole affects sensory perception of touch], in Ear Auricle (PMID 31610187)
- 1-(5-bromopentyl)-3-(1-naphthoyl)indole affects visual behavior (PMID 31610187)
- AM 251 inhibits the reaction [1-(5-bromopentyl)-3-(1-naphthoyl)indole affects visual behavior] (PMID 31610187)
